petrobactin biosynthesis

Organisms with evidence: Bacillus anthracis, Corynebacterium glutamicum R, Acinetobacter baylyi ADP1, Neurospora crassa
Source: MetaCyc
The source copy stores no step order; order and directions below are inferred from shared metabolites.

Identifier: PWY-6289
Pathway class: Siderophore and Metallophore Biosynthesis
Expected taxonomic range: Bacteria

Steps:
1. 3-dehydroshikimate => protocatechuate + H2O (EC 4.2.1.118; DHSHIKIMATE-DEHYDRO-RXN)
   enzyme: 3-dehydroshikimate dehydratase [Bacillus anthracis], encoded by asbF (BA_1986); cofactors: Mn2+; inhibited by Zn2+
   enzyme: dehydroshikimate dehydratase [Corynebacterium glutamicum], encoded by qsuB (A4QB63)
   enzyme: dehydroshikimate dehydratase [Acinetobacter sp. ADP1], encoded by quiC (ACIAD1714)
   enzyme: dehydroshikimate dehydratase, gene not recorded
   enzyme: 3-dehydroshikimate dehydratase [Neurospora crassa], encoded by qa-4 (NCU06024); cofactors: Mg2+
2. protocatechuate + ATP + H+ => (3,4-dihydroxybenzoate)adenylate + diphosphate (RXN-10675)
   enzyme: 3,4-dihydroxybenzoate-[aryl-carrier protein] ligase [Bacillus anthracis], encoded by asbC (GBAA_1983)
3. an apo-[aryl-carrier protein] + coenzyme A => adenosine 3',5'-bisphosphate + a holo-[aryl-carrier protein] + H+ (EC 2.7.8.7; RXN-19493)
   no enzyme is linked to this step in the database
4. (3,4-dihydroxybenzoate)adenylate + a holo-[aryl-carrier protein] => a 3,4-dihydroxybenzoyl-[aryl-carrier protein] + AMP + H+ (RXN-10676)
   enzyme: 3,4-dihydroxybenzoate-[aryl-carrier protein] ligase [Bacillus anthracis], encoded by asbC (GBAA_1983)
   follows step 6, 2
5. spermidine + citrate + ATP => H+ + N-citryl-spermidine + AMP + diphosphate (EC 6.3.2.-; RXN-10680)
   enzyme: spermidine-citrate ligase [Bacillus anthracis], encoded by asbA (GBAA_1981)
6. a 3,4-dihydroxybenzoyl-[aryl-carrier protein] + N-citryl-spermidine => N1-(3,4-dihydroxybenzoyl)-N8-citryl-spermidine + a holo-[aryl-carrier protein] + H+ (EC 2.3.2.-; RXN-10677)
   enzyme: N-citryl-spermidine:3,4-dihydroxybenzoate ligase [Bacillus anthracis], encoded by asbE (GBAA_1985)
   follows step 4
7. N1-(3,4-dihydroxybenzoyl)-N8-citryl-spermidine + spermidine + ATP => H+ + N1-(3,4-dihydroxybenzoyl)-N8,N'8-citryl-bis(spermidine) + AMP + diphosphate (EC 6.3.2.-; RXN-10678)
   enzyme: 3,4-dihydroxybenzoyl-citryl-spermidine:spermidine ligase [Bacillus anthracis], encoded by asbB (GBAA_1982); cofactors: Mg2+
8. N-citryl-spermidine + spermidine + ATP => H+ + N8,N'8-citryl-bis(spermidine) + AMP + diphosphate (EC 6.3.2.-; RXN-10681)
   enzyme: N-citryl-spermidine:spermidine ligase [Bacillus anthracis], encoded by asbB (GBAA_1982); cofactors: Mg2+
   follows step 5
9. N8,N'8-citryl-bis(spermidine) + a 3,4-dihydroxybenzoyl-[aryl-carrier protein] => N1-(3,4-dihydroxybenzoyl)-N8,N'8-citryl-bis(spermidine) + an aryl-carrier protein + H+ (RXN-10682)
   enzyme: citryl-bis(spermidine):3,4-dihydroxybenzoate ligase [Bacillus anthracis], encoded by asbE (GBAA_1985)
   follows step 4
10. N1-(3,4-dihydroxybenzoyl)-N8,N'8-citryl-bis(spermidine) + a 3,4-dihydroxybenzoyl-[aryl-carrier protein] => petrobactin + an aryl-carrier protein + H+ (RXN-10679)
   enzyme: petrobactin synthase [Bacillus anthracis], encoded by asbE (GBAA_1985)
   follows step 7, 4

Genes (8): asbF, qsuB, quiC, qa-4, asbC, asbA, asbE, asbB
